# PA1520 regulon

Organism: Pseudomonas stutzeri A1501
Source: RegPrecise 3
Regulator type: Transcription factor
Size: 9 genes in 5 operons
Method: comparative genomics reconstruction; positions are relative to the first gene's start codon

Regulated operons:
Operon PA0165
  Site: TTGTGCACAA at -398 (score 4.8)
  PA0165 (PST_3099): Nucleoside-binding outer membrane protein
Operon PA1518
  Sites: TTGTATACAA at -229 (score 4.7); CTGTGTACAA at -92 (score 4.6)
  PA1518 (PST_3092): 5-hydroxyisourate hydrolase
Operon PA1520
  Sites: TTGTATACAA at -225 (score 4.7); TTGTGCACAA at -112 (score 4.8)
  PA1520 (PST_3088): Transcriptional regulator, GntR family
Operon PA1517-uraO-alc-allA-PA1513
  Sites: TTGTACACAG at -137 (score 4.6); TTGTATACAA at 0 (score 4.7)
  PA1517 (PST_3093): putative uricase
  uraO (PST_3094): Urate oxidase (EC 1.7.3.3)
  alc (PST_3095): Allantoicase (EC 3.5.3.4)
  allA (PST_3096): Ureidoglycolate hydrolase (EC 3.5.3.19)
  PA1513 (PST_3097): conserved hypothetical membrane protein, paralogue of Y20848
Operon PA1519
  Sites: TTGTGCACAA at -207 (score 4.8); TTGTATACAA at -94 (score 4.7)
  PA1519 (PST_3090): Xanthine/uracil/thiamine/ascorbate permease family protein

Biological process: Xanthine utilization; Allantoin utilization
Regulator family: GntR/Others
Regulator locus tag: PST_3088
Regulog: PA1520 - Pseudomonadaceae
